Pathway: ubiquinone biosynthesis
Organism: Rhodopseudomonas palustris (strain ATCC BAA-98 / CGA009)

Class: Cofactor biosynthesis

Member: Ubiquinone/menaquinone biosynthesis C-methyltransferase UbiE, gene ubiE (RPA0083), UniProt Q6NDM2, EC 2.1.1.163, 2.1.1.201
  a 2-demethylmenaquinol + S-adenosyl-L-methionine = a menaquinol + S-adenosyl-L-homocysteine + H(+) [RHEA:42640]
  a 2-methoxy-6-(all-trans-polyprenyl)benzene-1,4-diol + S-adenosyl-L-methionine = a 5-methoxy-2-methyl-3-(all-trans-polyprenyl)benzene-1,4-diol + S-adenosyl-L-homocysteine + H(+) [RHEA:28286]
  Evidence for the pathway: by sequence model
Member: Ubiquinone biosynthesis O-methyltransferase, gene ubiG (RPA0603), UniProt Q6NC69, EC 2.1.1.222, 2.1.1.64
  a 3-demethylubiquinol + S-adenosyl-L-methionine = a ubiquinol + S-adenosyl-L-homocysteine + H(+) [RHEA:44380]
  a 3-(all-trans-polyprenyl)benzene-1,2-diol + S-adenosyl-L-methionine = a 2-methoxy-6-(all-trans-polyprenyl)phenol + S-adenosyl-L-homocysteine + H(+) [RHEA:31411]
  Function: O-methyltransferase that catalyzes the 2 O-methylation steps in the ubiquinone biosynthetic pathway.
  Evidence for the pathway: by sequence model
